Possible Homo sapiens genes, matched automatically to the figure's text: MMP9, VEGFC, PRDX3

Caption: Schematic illustration showing the proposed mechanisms by which PRDX3 promotes lymph node metastasis in CCa. In primary tumors, highly-expressed PRDX3 activates the NF-κB signaling pathway where the downstream molecules MMP-9 and VEGF-C promote the invasion ability and lymphangiogenesis in CCa. In detached CCa cells, elevated PRDX3 hinders cell apoptosis by reducing ROS level. Together, these two pathways support the promotion effect of PRDX3 on LNM in CCa
Paper: PRDX3 Promotes Lymph Node Metastasis in Cervical Cancer by Activating NF-κB Signaling Pathway and Anoikis Resistance. Weijia Wen, et al. Int J Med Sci. 2025;22(15). PMC12492372, F7
Pathway figure: Schematic illustration showing the proposed mechanisms by which PRDX3 promotes lymph node metastasis in CCa
